# The Polyhydrazide-based Organic Nanotube Iodide Channel (PH-ICh) Family (TC 1.D.210)

Transporter Classification Database family. Class 1: Channels/Pores; subclass 1.D: Non-Ribosomally Synthesized Channels.

The Polyhydrazide-based Organic Nanotube Iodide Channel (PH-ICh) Family

Roy et al. 2020 studied polymers that form unimolecular anion channels (see the figure below). Taking inspiration from similar cation channels (Xin et al. 2014), the authors switched out phenylalanines for alkyl sidechains to give a new family of foldamers. They screened coupling agents and conditions to prepare 53 polymers from a resorcinol-based dihydrazide (unit A) and an isophthalate (unit B). “One-pot” synthesis gave 60–80% yields of foldamers of Mw 5–70 kDa. Six of those polymers stood out as anion transporters in POPC vesicles. The authors concluded that a proper balance of water solubility vs. lipophilicity and the appropriate length were both critical for ion transport. The paper focused on polymer 54 (Mw 18.4 kDa), which contains 24 units of the A and B building blocks. Models of 54 indicated it has a pore diameter of 6.5 Å and a helical length of 3.6 nm, ideal for a unimolecular channel.

(a) Structure and (b) molecular models of foldamer 54. (c) Computational model of the channel formed by foldamer 54 in a bilayer. Copyright 2020, Wiley.

The authors found that 54 was selective for anion transport in vesicles and planar bilayers (conductance γCl−/K+ = 13). Polymer 54 was efficient (EC50 = 0.042 μM) and selective (kI/kCl = 42) for iodide transport in liposomes. Current measurements in planar bilayers showed single channels with specific conductance of γCl− = 1.19 pS. More support for channel formation by 54 came from controls with an analogue modified with terminal benzyl groups. That polymer was inactive in transport assays in liposomes, consistent with the pore being blocked by the benzyl sidechains (Davis et al. 2020).

Insight was provided by computation. MD simulations revealed key features about the foldamer's iodide-selectivity: (1) 54 maintains its helical structure in the bilayer; (2) water fills the pore; (3) the channel's electrostatic potential is positive due to methoxy carbons in the lumen; (4) energetic barriers to cross the channel are much lower for anions than for cations; (5) I sheds waters of solvation more readily than Cl as it enters the channel, and (6) the partially hydrated I forms fewer hydrogen bonds with the walls of 54 than does Cl, allowing I to move faster thru the pore. The combination of experiment and computation gave a better understanding of the foldamer's anion-selectivity. The authors emphasise that their modular synthesis enables one to make foldamers of varying dimensions, useful for new applications.